Threonine and Lysine Metabolism in Streptomyces albus J1074
Subsystem of Salb-GEM, a genome-scale metabolic model of Streptomyces albus J1074. It holds 13 reactions and 17 genes.
The model file names no subsystems; reactions are grouped by the subsystem or pathway that their identifiers have in BiGG, VMH, KEGG or MetaCyc, so a group may be only a fragment of its pathway.

1. aspartate kinase (ASPK), EC 2.7.2.4
   L-Aspartate + ATP <-> 4-Phospho-L-aspartate + ADP  (cytoplasm)
   Genes: XNR_2759
   Note: Included by getModelFromHomology

2. aspartate-semialdehyde dehydrogenase (ASAD), EC 1.2.1.11
   L-Aspartate 4-semialdehyde + NADP+ + Phosphate <-> 4-Phospho-L-aspartate + H+ + NADPH  (cytoplasm)
   Genes: XNR_2758 or XNR_4304
   Note: Included by getModelFromHomology

3. homoserine dehydrogenase (NADPH) (HSDy), EC 1.1.1.3
   L-Homoserine + NADP+ <-> L-Aspartate 4-semialdehyde + H+ + NADPH  (cytoplasm)
   Genes: XNR_1479
   Note: Included by getModelFromHomology

4. dihydrodipicolinate synthase (DHDPS), EC 4.3.3.7
   L-Aspartate 4-semialdehyde + Pyruvate -> 2,3-Dihydrodipicolinate + H2O + H+  (cytoplasm)
   Genes: XNR_1123
   Note: Included by getModelFromHomology

5. dihydrodipicolinate reductase (NADPH) (DHDPRy), EC 1.17.1.8
   2,3-Dihydrodipicolinate + H+ + NADPH -> H2O + NADP+ + 2,3,4,5-Tetrahydrodipicolinate  (cytoplasm)
   Genes: XNR_1128
   Note: Included by getModelFromHomology

6. tetrahydrodipicolinate succinylase (THDPS), EC 2.3.1.117
   H2O + Succinyl-CoA + 2,3,4,5-Tetrahydrodipicolinate <-> CoA + N-Succinyl-2-L-amino-6-oxoheptanedioate  (cytoplasm)
   Genes: XNR_4944
   Note: Included by getModelFromHomology

7. succinyldiaminopimelate transaminase (SDPTA), EC 2.6.1.17
   2-Oxoglutarate + N-Succinyl-LL-2,6-diaminoheptanedioate <-> L-Glutamate + N-Succinyl-2-L-amino-6-oxoheptanedioate  (cytoplasm)
   Genes: XNR_3189 or XNR_5268
   Note: Included by getModelFromHomology

8. homoserine kinase (HSK), EC 2.7.1.39
   ATP + L-Homoserine -> ADP + H+ + O-Phospho-L-homoserine  (cytoplasm)
   Genes: XNR_1477
   Note: Included by getModelFromHomology

9. threonine synthase (THRS), EC 4.2.3.1
   H2O + O-Phospho-L-homoserine -> Phosphate + L-Threonine  (cytoplasm)
   Genes: XNR_1478 or XNR_2396
   Note: Included by getModelFromHomology

10. succinyl-diaminopimelate desuccinylase (SDPDS), EC 3.5.1.18
   H2O + N-Succinyl-LL-2,6-diaminoheptanedioate <-> LL-2,6-Diaminoheptanedioate + Succinate  (cytoplasm)
   Genes: XNR_1668
   Note: Included by getModelFromHomology

11. diaminopimelate epimerase (DAPE), EC 5.1.1.7
   LL-2,6-Diaminoheptanedioate <-> meso-2,6-Diaminoheptanedioate  (cytoplasm)
   Genes: XNR_1072
   Note: Included by getModelFromHomology

12. diaminopimelate decarboxylase (DAPDC), EC 4.1.1.20
   meso-2,6-Diaminoheptanedioate + H+ -> CO2 + L-Lysine  (cytoplasm)
   Genes: XNR_1480 or XNR_1971
   Note: Included by getModelFromHomology

13. lysine decarboxylase (LYSDC), EC 4.1.1.18
   H+ + L-Lysine -> 1,5-Diaminopentane + CO2  (cytoplasm)
   Genes: XNR_5505
   Note: Included by getModelFromHomology